Operon: higBA
Organism: Escherichia coli K-12 MG1655
Source: RegulonDB 14.5
Location: 3233728-3234455, reverse strand
Promoter sequences: the transcription start is the capital letter

Genes in order:
1. higB (b3083): ribosome-dependent mRNA interferase toxin HigB
2. higA (b3082): antitoxin/DNA-binding transcriptional repressor HigA

Transcription units:
- higB, higA, from promoter higBp (sigma70), start -25 from higB, sequence ttccgtcacacagataaattcatccgttgccaatctggcaacggatgttatcatattgccAatttgtcaacggacgtgatg; repressed by HigA, HigBA. Strong evidence, PMID 19943910, 27601326.
